Possible Homo sapiens genes, matched automatically to the figure's text: LOXL4, CDC37, COL2A1, DDR1, BMP2, TGFB1, IGFBP7, FN1, PKD1, NRF1, SIRT1, EXOC6, SUV39H1, ECSIT

Caption: A Simplified interaction map between the LOXL4 protein with the OS pathway by both protein-protein interaction analysis and literature mining. The red solid lines specify a direct physical interaction between the LOXL4 protein and the indicated proteins. The green arrow lines indicate transcriptional activation by the OS pathway. The green dashed arrow-lines signify the impact on OS pathway via effect on the phosphorylation state, activity or the nuclear-cytoplasmic distribution of Nrf1/2 proteins. T headed purple line indicates the direct interaction of SirT1 with SUV39H1 with a repression effect. The red circles designate the genes that expressed higher in H-bc than 5637 cells, while the blue circles indicate the genes in a reverse state of expression (based on the RNA-seq data, not shown in this paper).
Paper: miR-193a-3p regulates the multi-drug resistance of bladder cancer by targeting the LOXL4 gene and the Oxidative Stress pathway. Hui Deng, et al. Mol Cancer. 2014;13:234. PMC4200202, Figure 7
Pathway figure: Simplified interaction map between the LOXL4 protein with the OS pathway by both protein-protein interaction analysis and literature mining
